PRM4 (SGD:S000006077)
Organism: Saccharomyces cerevisiae S288C
Type: Gene Ontology causal activity model

Annotated activities:
- PRM4 has no recorded molecular function [GO_REF:0000015]
- PRM4 has no recorded biological process [GO_REF:0000015]
Other statements:
- PRM4 (located in fungal-type vacuole) [PMID 26928762]
- PRM4 (located in membrane) [PMID 11062271]